Rv2324 regulon
Mycobacterium tuberculosis H37Rv, CoryneRegNet 7

Regulator gene: AsnC family transcriptional regulator

Repressed targets (12):
- lpqR (Rv0838), lipoprotein LpqR: site CAAGCAGTCGCGG, experimental (Minch et al. 2015), PMID 25581030
- PE17 (Rv1646), PE family protein PE17: site GGACCAAATCGTGG, experimental (Minch et al. 2015), PMID 25581030
- Rv2311, hypothetical protein: site CAACACGTCGTCG, experimental (Minch et al. 2015), PMID 25581030
- Rv2312, hypothetical protein: site CAACACGTCGTCG, experimental (Minch et al. 2015), PMID 25581030
Operon starting at Rv2313c
  - Rv2323c, hypothetical protein: site CAACATATCGCTG and CAACATATCGCTG, experimental (Minch et al. 2015), PMID 25581030
- Rv2645, hypothetical protein: site ACGAGATCGTCG, experimental (Minch et al. 2015), PMID 25581030
Operon starting at Rv2645
  - Rv2646, integrase: site ACGAGATCGTCG, experimental (Minch et al. 2015), PMID 25581030
- Rv2803, hypothetical protein: site ACCAGTCGTTG and ACCAGTCGTTG, experimental (Minch et al. 2015), PMID 25581030
- PPE52 (Rv3144c), PPE family protein PPE52: site GCTACGACTCGCTG, experimental (Minch et al. 2015), PMID 25581030
- cyp135B1 (Rv0568), cytochrome P450 Cyp135B1: site ACGAATCGTCG, experimental (Minch et al. 2015), PMID 25581030
- gcvB (Rv1832), glycine dehydrogenase: site ACGGAATCGTCG, experimental (Minch et al. 2015), PMID 25581030
- PE_PGRS38 (Rv2162c), PE-PGRS family protein PE_PGRS38: site ACACGTCGTCG, experimental (Minch et al. 2015), PMID 25581030
